Compound: Pinguisone
KEGG compound C09710

Properties
- Formula: C15H20O2
- Exact mass: 232.1463
- Mol weight: 232.3181

Classification
- Phytochemical compounds > Terpenoids > Sesquiterpenoids (C15) > Others

Cross-references
- CAS: 22489-40-3
- PubChem: 11899
- ChEBI: 8216
- KNApSAcK: C00003173
- 3DMET: B03214
- NIKKAJI: J16.342B
